Dchs1 (MGI:MGI:2685011)
Organism: Mus musculus
Type: Gene Ontology causal activity model

Annotated activities:
- Dchs1 acts causally upstream of or within branching involved in ureteric bud morphogenesis [PMID 21303848]
- Dchs1 acts causally upstream of or within neural tube development (results in development of spinal cord) [PMID 21303848]
- Dchs1 acts causally upstream of or within establishment of planar polarity [PMID 21303848]
- Dchs1 acts causally upstream of or within protein localization to plasma membrane (occurs in mitral valve leaflet; primary input Cdh2) [PMID 26258302]
- Dchs1 acts causally upstream of or within nephron development [PMID 26116661]
- Dchs1 acts causally upstream of or within cell migration (occurs in mitral valve leaflet) [PMID 26258302]
- Dchs1 acts causally upstream of or within mitral valve morphogenesis [PMID 26258302]
- Dchs1 acts causally upstream of or within cell-cell adhesion (occurs in mitral valve leaflet) [PMID 26258302]
- Dchs1 acts causally upstream of or within pattern specification process (occurs in mitral valve leaflet) [PMID 26258302]
- Dchs1 acts causally upstream of or within digestive tract development (results in development of intestine) [PMID 21303848]
- Dchs1 acts causally upstream of or within heart morphogenesis [PMID 21303848]
- Dchs1 acts causally upstream of or within cochlea development (results in development of cochlea) [PMID 21303848]
- Dchs1 acts causally upstream of or within kidney development (results in development of metanephros) [PMID 21303848]
- Dchs1 acts causally upstream of or within ossification involved in bone maturation (occurs in sternum) [PMID 21303848]
- Dchs1 acts causally upstream of or within condensed mesenchymal cell proliferation [PMID 26116661]
- Dchs1 acts causally upstream of or within post-anal tail morphogenesis [PMID 21303848]
Other statements:
- Dchs1 (located in apical part of cell (part of cerebral cortex)) [PMID 19506035]